Pathway: chorismate biosynthesis
Organism: Bartonella quintana (strain Toulouse) (Rochalimaea quintana)

Class: Metabolic intermediate biosynthesis

Sub-pathway: chorismate from D-erythrose 4-phosphate and phosphoenolpyruvate
Step 2 of 7: 3-dehydroquinate synthase, gene aroB (BQ13280), UniProt Q6G1H4, EC 4.2.3.4
  7-phospho-2-dehydro-3-deoxy-D-arabino-heptonate = 3-dehydroquinate + phosphate [RHEA:21968]
  Cofactors: Co(2+), Zn(2+), NAD(+)
  Location: Cytoplasm
  Function: Catalyzes the conversion of 3-deoxy-D-arabino-heptulosonate 7-phosphate (DAHP) to dehydroquinate (DHQ).
  Evidence for the pathway: by sequence model
Step 4 of 7: Shikimate dehydrogenase (NADP(+)), gene aroE (BQ00030), UniProt Q6G1B5, EC 1.1.1.25
  shikimate + NADP(+) = 3-dehydroshikimate + NADPH + H(+) [RHEA:17737]
  Evidence for the pathway: by sequence model
Step 5 of 7: Shikimate kinase, gene aroK (BQ13270), UniProt Q6G1H5, EC 2.7.1.71
  shikimate + ATP = 3-phosphoshikimate + ADP + H(+) [RHEA:13121]
  Cofactors: Mg(2+)
  Location: Cytoplasm
  Evidence for the pathway: by sequence model
Step 6 of 7: 3-phosphoshikimate 1-carboxyvinyltransferase, gene aroA (BQ00880), UniProt Q6G0X3, EC 2.5.1.19
  3-phosphoshikimate + phosphoenolpyruvate => 5-O-(1-carboxyvinyl)-3-phosphoshikimate + phosphate [RHEA:21256]
  Location: Cytoplasm
  Evidence for the pathway: by sequence model
Step 7 of 7: Chorismate synthase, gene aroC (BQ03510), UniProt Q6G0D7, EC 4.2.3.5
  5-O-(1-carboxyvinyl)-3-phosphoshikimate = chorismate + phosphate [RHEA:21020]
  Cofactors: FMNH2
  Evidence for the pathway: by sequence model
